# Map1lc3a (microtubule-associated protein 1 light chain 3 alpha)

Organism: Mus musculus
Source: PhosphoSitePlus regulatory sites

Modified sites with a known effect (1):
- S12 phosphorylation: RPFKQRRsFADRCKE | function: intracellular localization | process: autophagy, altered | PMID 20713600

Protein type: Autophagy; Microtubule-binding; Ubiquitin-like modifier; Vesicle
UniProt: Q91VR7
